Published model iRS1597: Butirosin and neomycin biosynthesis
Organism: Arabidopsis thaliana
1 reaction and 1 gene.
The model file names no subsystems; reactions are grouped by the subsystem or pathway that their identifiers have in BiGG, VMH, KEGG or MetaCyc, so a group may be only a fragment of its pathway.

reaction | equation | compartment | EC | gene rule | PMID
R08900_c: UDP-N-acetyl-D-glucosamine:ribostamycin | UDP + 2'''-N-Acetyl-6'''-deamino-6'''-hydroxyneomycin C <-> UDP-N-acetyl-D-glucosamine + Ribostamycin | cytoplasm | - | PNT1 [AT5G22130] | -